# gamma-synuclein
KEGG ortholog K24202
Symbol: SNCG

Functional classification
* KEGG Orthology (KO) > Brite Hierarchies > Protein families: signaling and cellular processes > Transporters
* Transporters > Other transporters > Pores ion channels

Genes in model organisms
* Homo sapiens (human): SNCG
* Mus musculus (house mouse): Sncg
* Rattus norvegicus (rat): Sncg
* Danio rerio (zebrafish): sncga, sncgb

Cross-references
* GO: 0043014 0048487
* TC: 1.C.77.1.3

References
* Ji H et al. Identification of a breast cancer-specific gene, BCSG1, by direct differential cDNA sequencing. Cancer Res 57:759-64 (1997) PMID:9044857
